EC 3.5.2.18: enamidase

Class: Hydrolases (EC 3.-.-.-) > Acting on carbon-nitrogen bonds, other than peptide bonds (EC 3.5.-.-) > In cyclic amides (EC 3.5.2.-)
Reaction catalysed:
- 1,4,5,6-tetrahydro-6-oxonicotinate + 2 H2O = 2-formylglutarate + NH4(+)
Rhea reactions: 1,4,5,6-tetrahydro-6-oxonicotinate + 2 H2O = 2-formylglutarate + NH4(+) (RHEA:17209)
Comments:
- Forms part of the nicotinate-fermentation catabolism pathway in Eubacterium barkeri.
- Other enzymes involved in this pathway are EC 1.17.1.5, EC 1.3.7.1, EC 1.1.1.291, EC 5.4.99.4, EC 5.3.3.6, EC 4.2.1.85 and EC 4.1.3.32.
Cofactors recorded on its proteins: Fe cation (1), Zn(2+) (1)
Pathways recorded on its proteins:
- Cofactor degradation; nicotinate degradation; propanoate and pyruvate from 6-hydroxynicotinate (1)

Swiss-Prot proteins (1 in 1 organisms):
- Eubacterium barkeri (Clostridium barkeri): Ena (Q0QLE9)
